LAP3: innate immunity interactions
Curated in InnateDB. Organism: Homo sapiens.

APP physically associates with LAP3 (physical association). protein array, PMID 21832049